Macluraxanthone
KEGG compound C10076
Also called: 3-Hydroxyblancoxanthone

[Properties]
Formula: C23H22O6
Exact mass: 394.1416
Mol weight: 394.42

[Classification]
Lipids > PK  Polyketides > PK13 Aromatic polyketides > PK1306 Dibenzofurans, griseofulvins, dibenzopyrans and xanthones
Phytochemical compounds > Polyketides > Pyrones > Xanthenes

[Cross-references]
CAS: 5848-14-6
PubChem: 12262
KNApSAcK: C00002961
NIKKAJI: J13.444I
